SEED subsystem: Sialic Acid Metabolism

Sialic acid occupies the terminal position within glycan molecules on the surfaces of many vertebrate cells, where it functions in diverse cellular processes such as intercellular adhesion and cell signalling. Pathogenic bacteria have evolved to use this molecule beneficially in at least two different ways: they can coat themselves in sialic acid, providing resistance to components of the host's innate immune response, or they can use it as a nutrient. Sialic acid itself is either synthesized de novo by these bacteria or scavenged directly from the host.
The sialic acids are a family of sugars with a shared nine-carbon backbone, a carboxylic acid at the C1 position, and various alpha-glycosidic linkages to the underlying sugar chain (R) from the C2 position. Various substitutions at the C4, C5, C7, C8 and C9 positions combine with linkage variation to generate the diversity of sialic acids in nature. Sialic acids are typically found at the terminal position of N- and O-linked glycans attached to the cell surface and to secreted glycoproteins, as well as on glycosphingolipids expressed at the cell surface.

==========Variant codes:======================

1.0 - Organisms that synthesize sialic acid de novo but do not catabolize it (like all Campylobacter);

2.0 - Organisms that catabolize but do not synthesize (use exogenous sialic acids);

3.0 - Organisms that both catabolize sialic acid and synthesize it de novo from simple metabolites;

4.0 - Organisms that both catabolize exogenous sialic acid and use for surface decortion (precursor scavenging -Haemophilus influenzae );

5.0 - Organisms that just use exogenous sialic acids for surface decoration;

x - stands for a missing gene in the pathway

The sialic acids are a structurally complex family of nine-carbon monosaccharides whose unique physiochemical properties confer biologically diverse activities to mammalian glycoproteins and glycolipids (glycoconjugates). Neither N-acetylneuraminic acid (Neu5Ac), the most common sialic acid, nor any of its >40 structural derivatives is synthesized by most plants, lower metazoans, protists, Archaea or Bacteria.

Sialic acids are occupying the interface between the host and commensal or pathogenic microorganisms. An important function of host sialic acid is to regulate innate immunity, and microbes have evolved various strategies for subverting this process by decorating their surfaces with sialylated oligosaccharides that mimic those of the host. These subversive strategies include a de novo synthetic pathway and at least two truncated pathways that depend on scavenging host-derived intermediates. A fourth strategy involves modification of sialidases so that instead of transferring sialic acid to water (hydrolysis), a second active site is created for binding alternative acceptors.
Many pathogens secrete a sialidase that releases sialic acid from a diverse range of host sialoglycoconjugates; however, other sialic acid-utilizing bacteria, such as the respiratory pathogen H. influenzae, lack genes for a sialidase yet are reliant on host-derived sialic acid. Presumably free sialic acid is made available to such pathogens by other, sialidase-expressing bacteria living in the same niche, or by host sialidases that are activated in the course of inflammation. The latter process is part of the normal recycling of sialic acid and there has been a recent suggestion that the host cells might use free sialic acid to help them cope with oxidative stress.
Many commensal and pathogenic bacteria also use environmental (host) sialic acids as sources of carbon, nitrogen, energy, and amino sugars for cell wall synthesis. Microbial sialic acid metabolism has now been firmly established as a virulence determinant in a range of infectious diseases.

********De novo sialic acid synthesis:*************

De novo sialic acid synthesis is thought to begin with the conversion of the common cell wall precursor UDP-GlcNAc to ManNAc by NeuC. The elimination reaction catalyzed by NeuC is thought to involve the formation of a 2-acetamidoglucal intermediate followed by the irreversible epimerization of this intermediate to ManNAc, as happens in mammalian systems.
It was demonstrated that in mammalian systems UDP-GlcNAc 2-epimerase and ManNAc kinase are parts of one bifunctional enzyme( Ref.5). Free ManNAc is produced as the obligate substrate for the condensing (ManNAc plus phosphoenolpyruvate) enzyme, NeuB.

*******Sialic Acid Catabolism - Nan-operon:*******

All Escherichia coli possess a chromosomally encoded nanATEK-yhcH operon for the catabolism of sialic acids.
The nun operon (for N-acylneuraminate) is catabolite repressed and is inducible by free sialic acid.
A complete nan system was defined as one that minimally includes orthologues of genes encoding NanA, NanE, and NanK.
A complete nan system also should include a permease of some type for sialic acid uptake. The only sialic acid transporter in E. coli is sialate transporter NanT.
But it was also shown that different types of bacterial transporters can be used for sialic acid uptake: ABC transporters, secondary (ion- or proton-coupled) symporters or antiporters, and tripartite ATP-independent periplasmic (TRAP) transporters (ref.1).
It was indicated that TRAP transporters are either closely linked or part of the nan operons of H. influenzae, Pasteurella multocida, V. cholerae , and Fusobacterium nucleatum.

===Bacteroides species possesses a new pathway of NANA utilization (ref.16):====

We characterized the nanLET operon in Bacteroides fragilis, whose products are required for the utilization of the sialic acid N-acetyl neuraminic acid (NANA) as a carbon and energy source. The first gene of the operon is nanL, which codes for an aldolase that cleaves NANA into N-acetyl mannosamine (manNAc) and pyruvate. The next gene, nanE, codes for a manNAc/N-acetylglucosamine (NAG) epimerase, which, intriguingly, possesses more similarity to eukaryotic renin binding proteins than to other bacterial NanE epimerase proteins. Unphosphorylated manNAc is the substrate of NanE, while ATP is a cofactor in the epimerase reaction. The third gene of the operon is nanT, which shows similarity to the major transporter facilitator superfamily and is most likely to be a NANA transporter.
===========================================================================

Exogenous sialic acid is transported by a secondary transporter (NanT) of the major facilitator superfamily and degraded intracellularly by NanA to yield pyruvate and the amino sugar ManNAc. The products of nanK and nanE were suggested to function by first phosphorylating ManNAc and then epimerizing the ManNAc-6-P generated by the kinase reaction to GlcNAc-6-P. Recent biochemical analyses confirmed that NanK is an ATP-dependent kinase specific for ManNAc and that NanE is a reversible 2-epimerase. The upstream regulatory open reading frame yhcK was renamed nanR and shown to repress the nan operon in the absence of sialic acid. The function of yhcH is unknown.


NanC:

The Escherichia coli yjhA (renamed nanC) gene encodes a protein of the KdgM family of outer membrane-specific channels. NanC is an outer membrane channel protein allowing the entry of Neu5Ac into E. coli.

YhcH:

-Putative sugar isomerase involved in processing of exogenous sialic acid (ref. 9 )



A variety of pathogens use at least one of four distinct mechanisms for decorating their surfaces with sialic acid:

(a) De novo synthesis:
E. coli K1 and Neisseria meningitidis were the first microorganisms shown to synthesize Neu5Ac from simple metabolites. After synthesis, Neu5Ac must be activated by conversion to the nucleotide sugar donor cytidine monophosphate (CMP)-Neu5Ac before it can be added to appropriate acceptors by linkage-specific sialyltransferases.


(b) Donor scavenging:
The gonococcal surface sialyltransferase uses the exogenous donor to sialylate its surface. Exogenous CMP-Neu5Ac was the substrate for an N. gonorrhoeae enzyme that sialylates the bacterial cell surface. N. gonorrhoeae thus appears to encode a dramatically truncated sialylation pathway comprising just the terminal sialyltransferase.

(c) Trans-sialidase mechanism:
Sialidases are a superfamily of N-acylneuraminate-releasing (sialic-acid-releasing) exoglycosidases found mainly in higher eukaryotes and in some, mostly pathogenic, viruses, bacteria and protozoans.
The trypanosome trans-sialidase removes sialic acid from a red blood cell membrane and transfers it to the parasite galactosyl acceptor (transglycosylation) instead of to water (hydrolysis).

Precursor scavenging:
Haemophilus influenzae transports host-derived sialic acid and either degrades it to N-acetylmannosamine and pyruvate, or activates it to CMP-sialic acid for subsequent sialyltransfer to an LOS acceptor.
H. influenzae lacks NeuBC but encodes a NeuA orthologue as well as multiple sialyltransferases. It was hypothesized that H. influenzae scavenges free sialic acids from its host, presumably by using a TRAP transporter system, and then activates the internalized sialic acid with its NeuA orthologue and transfers sialic acid to LOS acceptors.
====================================================

NanK is missing in many Staphylococcus.

====================================================

REFERENCES:

1a. Severi E, Hood DW, Thomas GH. Sialic acid utilization by bacterial pathogens.
Microbiology. 2007 Sep;153(Pt 9):2817-22. Review. PMID: 17768226;

1. Vimr ER, Kalivoda KA, Deszo EL, Steenbergen SM. Diversity of microbial sialic acid metabolism. Microbiol Mol Biol Rev. 2004 Mar;68(1):132-53. Review. PMID: 15007099

2. Vimr E, Lichtensteiger C. To sialylate, or not to sialylate: that is the question. Trends Microbiol. 2002 Jun;10(6):254-7. Review.

3. Ringenberg, Michael A., Steenbergen, Susan M. & Vimr, Eric R. The first committed step in the biosynthesis of sialic acid by Escherichia coli K1 does not involve a phosphorylated N-acetylmannosamine intermediate. Molecular Microbiology 50 (3), 961-975.

4. Condemine, G., Berrier, C., Plumbridge, J., Ghazi, A. (2005). Function and Expression of an N-Acetylneuraminic Acid-Inducible Outer Membrane Channel in Escherichia coli. J. Bacteriol. 187: 1959-1965


5. Hinderlich, S., Stäsche, R., Zeitler, R., and Reutter, W. (1997) A bifunctional enzyme catalyzes the first two steps in N-acetylneuraminic acid biosynthesis of rat liver. Purification and characterization of UDP-N-acetylglucosamine 2-epimerase/N-acetylmannosamine kinase. J Biol Chem 272: 24313-24318.

6. S. M. Steenbergen, C. A. Lichtensteiger, R. Caughlan, J. Garfinkle, T. E. Fuller, and E. R. Vimr. Sialic Acid Metabolism and Systemic Pasteurellosis.Infect. Immun., March 1, 2005; 73(3): 1284 - 1294.

7. K. A. Kalivoda, S. M. Steenbergen, E. R. Vimr, and J. Plumbridge
Regulation of Sialic Acid Catabolism by the DNA Binding Protein NanR in Escherichia coli. J. Bacteriol., August 15, 2003; 185(16): 4806 - 4815.

8. Vimr, E. R. 1994. Microbial sialidases: does bigger always mean better? Trends Microbiol. 2:271-277.

9. Teplyakov, A., Obmolova, G., Toedt, J., Galperin, M. Y., Gilliland, G. L. (2005). Crystal Structure of the Bacterial YhcH Protein Indicates a Role in Sialic Acid Catabolism. J. Bacteriol. 187: 5520-5527

10. Takahashi S, Takahashi K, Kaneko T, Ogasawara H, Shindo S, Kobayashi M.
Human renin-binding protein is the enzyme N-acetyl-D-glucosamine 2-epimerase.
J Biochem (Tokyo). 1999 Feb;125(2):348-53. PMID: 9990133

11. Steenbergen SM, Lee YC, Vann WF, Vionnet J, Wright LF, Vimr ER.Separate pathways for O acetylation of polymeric and monomeric sialic acids and identification of sialyl O-acetyl esterase in Escherichia coli K1. J Bacteriol. 2006 Sep;188(17):6195-206.
PMID: 16923886

12. Daines DA, Wright LF, Chaffin DO, Rubens CE, Silver RP.NeuD plays a role in the synthesis of sialic acid in Escherichia coli K1.FEMS Microbiol Lett. 2000 Aug 15;189(2):281-4.PMID: 10930752.

13. A. K. Bergfeld, H. Claus, U. Vogel, and M. Muhlenhoff. Biochemical Characterization of Thepolysialic Acid-specific O-Acetyltransferase NeuO of Escherichia coli K1
J. Biol. Chem., July 27, 2007; 282(30): 22217 - 22227

14. Steenbergen SM, Lee YC, Vann WF, Vionnet J, Wright LF, Vimr ER. Separate pathways for O acetylation of polymeric and monomeric sialic acids and identification of sialyl O-acetyl esterase in Escherichia coli K1. J Bacteriol. 2006 Sep;188(17):6195-206. PMID: 16923886.

15. Deszo EL, Steenbergen SM, Freedberg DI, Vimr ER. Escherichia coli K1 polysialic acid O-acetyltransferase gene, neuO, and the mechanism of capsule form variation involving a mobile contingency locus. Proc Natl Acad Sci U S A. 2005 Apr 12;102(15):5564-9.PMID: 15809431.

16. Brigham C, Caughlan R, Gallegos R, Dallas MB, Godoy VG, Malamy MH. Sialic acid (N-acetyl neuraminic acid) utilization by Bacteroides fragilis requires a novel N-acetyl mannosamine epimerase. J Bacteriol. 2009 Jun;191(11):3629-38. PMID: 19304853




ScenarioInput CompoundsOutput CompoundsPaint on MapStatus in 240292.3



Amino sugar and nucleotide sugar metabolism (link to KEGG)

Literature:
Sialic acid utilization by bacterial pathogens. Severi E Microbiology (Reading, England) 2007 Sep, PMID 17768226
Sialic acid (N-acetyl neuraminic acid) utilization by Bacteroides fragilis requires a novel N-acetyl mannosamine epimerase. Brigham C Journal of bacteriology 2009 Jun, PMID 19304853
Diversity of microbial sialic acid metabolism. Vimr ER Microbiology and molecular biology reviews : MMBR 2004 Mar, PMID 15007099